One subsystem of Published model iAN840m, a genome-scale metabolic model of an organism that the file does not name: 1 reaction and 2 genes.
The model file names no subsystems; reactions are grouped by the subsystem or pathway that their identifiers have in BiGG, VMH, KEGG or MetaCyc, so a group may be only a fragment of its pathway.

- D Glucose 1 phosphate + H_H + UTP_C9H11N2O15P3 <-> Diphosphate_HO7P2 + UDPglucose_C15H22N2O17P2 in the cytosol. UTP glucose 1 phosphate uridylyltransferase, encoded by galF or galU1.

Genes: galF, galU1

Subsystem: Galactose metabolism